Complex: ESR1-Nr0b2 complex
Organism: Mammalia
Source: CORUM 5.0

Subunits:
- ESR1
- Nr0b2